SC 560
Rattus norvegicus, Comparative Toxicogenomics Database, MeSH C115461

SC 560 results in increased secretion of protein:
- Il1b, Il6, Tnf (PMID 21451212)

SC 560 results in increased expression of mRNA:
- Nos2 (PMID 16944022)
- Ptgs2 (PMID 15104355)

SC 560 results in decreased activity of protein:
- Ptgs1 (PMID 16944022)

SC 560 results in decreased expression of protein:
- Ptgs1 (PMID 20668099)

SC 560 affects the activity of:
- Tnf (PMID 15086448)

SC 560 results in decreased secretion of protein:
- Vegfa (PMID 35588954)

Interactions in context:
- SC 560 inhibits the reaction [Fluoxetine results in increased expression of CD36 mRNA] (PMID 34897744)
- SC 560 inhibits the reaction [Fluoxetine results in increased expression of FATP2 mRNA] (PMID 34897744)
- SC 560 promotes the reaction [Trinitrobenzenesulfonic Acid results in increased expression of IL1B protein] (PMID 22039321)
- SC 560 promotes the reaction [Trinitrobenzenesulfonic Acid results in increased activity of MPO protein] (PMID 22039321)
- [SC 560 binds to and results in decreased activity of PTGS1 protein] promotes the reaction [Histamine results in increased secretion of Acids] (PMID 16299412)
- [SC 560 binds to and results in decreased activity of PTGS1 protein] promotes the reaction [Pentagastrin results in increased secretion of Acids] (PMID 16299412)
- [SC 560 results in decreased activity of PTGS1 protein] promotes the reaction [[N-(2-cyclohexyloxy-4-nitrophenyl)methanesulfonamide results in decreased activity of PTGS2 protein] inhibits the reaction [[sodium bisulfite co-treated with sodium sulfite] results in increased abundance of Dinoprostone]] (PMID 21873648)
- [SC 560 results in decreased activity of PTGS1 protein] which results in decreased abundance of Dinoprostone (PMID 21873648)
- [SC 560 results in decreased activity of PTGS1 protein] which results in increased abundance of Creatinine (PMID 19629487)
- 16,16-Dimethylprostaglandin E2 inhibits the reaction [SC 560 results in increased expression of PTGS2 mRNA] (PMID 15610444)
- Ampicillin inhibits the reaction [SC 560 results in increased expression of PTGS2 mRNA] (PMID 15610444)
- Atropine inhibits the reaction [SC 560 results in increased expression of PTGS2 mRNA] (PMID 15104355, 15610444)
- SC 560 inhibits the reaction [Fluoxetine results in increased expression of SLC27A5 mRNA] (PMID 34897744)
- SC 560 promotes the reaction [Trinitrobenzenesulfonic Acid results in increased expression of TNF protein] (PMID 22039321)
- SC 560 inhibits the reaction [Dronabinol results in increased secretion of VEGFA protein] (PMID 35588954)

Effects on cell and tissue processes:
- SC 560 inhibits the reaction [Fluoxetine affects lipid homeostasis], in Cell Line, Tumor (PMID 34897744)
- SC 560 inhibits the reaction [[Dronabinol affects prostanoid metabolic process] which results in increased secretion of Dinoprostone], in Granulosa Cells, Cells, Cultured (PMID 35588954)
